an N-methylornithine lipid + S-adenosyl-L-methionine = an N,N-dimethylornithine lipid + S-adenosyl-L-homocysteine + H(+)
Rhea reaction RHEA:55032

Left side:
- an N-methylornithine lipid [N5-methyl-N2-[(3R)-3-(acyloxy)acyl]-L-ornithine zwitterion]: CHEBI:138478; formula C11H18N2O5R2, charge 0; SMILES *CC(=O)O[C@H](*)CC(=O)N[C@@H](CCC[NH2+]C)C(=O)[O-]
- S-adenosyl-L-methionine [S-adenosyl-L-methionine zwitterion]: CHEBI:59789; formula C15H23N6O5S, charge 1; SMILES C[S+](CC[C@H]([NH3+])C(=O)[O-])C[C@H]1O[C@@H](n2cnc3c(N)ncnc32)[C@H](O)[C@@H]1O
Right side:
- an N,N-dimethylornithine lipid [N5,N5-dimethyl-N2-[(3R)-3-(acyloxy)acyl]-L-ornithine zwitterion]: CHEBI:138480; formula C12H20N2O5R2, charge 0; SMILES *CC(=O)O[C@H](*)CC(=O)N[C@@H](CCC[NH+](C)C)C(=O)[O-]
- S-adenosyl-L-homocysteine [S-adenosyl-L-homocysteine zwitterion]: CHEBI:57856; formula C14H20N6O5S, charge 0; SMILES Nc1ncnc2c1ncn2[C@@H]1O[C@H](CSCC[C@H]([NH3+])C(=O)[O-])[C@@H](O)[C@H]1O
- H(+) [hydron]: CHEBI:15378; formula H, charge 1; SMILES [H+]
Reaction SMILES (left to right): *CC(=O)O[C@H](*)CC(=O)N[C@@H](CCC[NH2+]C)C(=O)[O-].C[S+](CC[C@H]([NH3+])C(=O)[O-])C[C@H]1O[C@@H](N2C=NC3=C2N=CN=C3N)[C@H](O)[C@@H]1O>>*CC(=O)O[C@H](*)CC(=O)N[C@@H](CCC[NH+](C)C)C(=O)[O-].NC1=NC=NC2=C1N=CN2[C@@H]1O[C@H](CSCC[C@H]([NH3+])C(=O)[O-])[C@@H](O)[C@H]1O.[H+]
Status: approved, chemically balanced.
Cross-references: MetaCyc RXN-18675; KEGG R11799
Comment: RHEA:55032 part of RHEA:20461

Literature: PMID:25925947
